TMEM61 (Homo sapiens): relations recorded in Comparative Toxicogenomics Database
Pathway Commons computed the links between genes from records about chemicals. Many just mean that two genes share a chemical or a treatment in the cited papers.

TMEM61 has its expression controlled by TGFB1 [PMID 30165855].
TMEM61 is affected by 17beta-estradiol [PMID 20660070, 30165855]; Licochalcone B [PMID 33647349]; Resveratrol [PMID 23557933]; aflatoxin B1 [PMID 30157460]; atrazine [PMID 22378314]; benzo[a]pyrene [PMID 27901495]; bisphenol A [PMID 31715268]; butanal [PMID 26079696]; cadmium dichloride [PMID 26314618]; diazinon [PMID 22964155]; progesterone [PMID 20660070]; propanal [PMID 26079696]; silicon dioxide [PMID 25895662]; sodium arsenite [PMID 34032870].